One subsystem of iCHOv1, a genome-scale metabolic model of Cricetulus griseus: 6 reactions.

- 26 H2O + TRNA charged with amino acids for peptide synthesis -> L-Alanine + L-Cysteine + L-Glutamate + 3 Glycine + L-Histidine + 10 L-Leucine + L-Methionine + 3 L-Proline + 2 L-Serine + 2 L-Tryptophan + 2 L-Valine in the cytosol. Epo degradation, no gene assigned.
- 20 L-Alanine [cytosol] + 13 L-Arginine [cytosol] + 6 L-Asparagine [cytosol] + 6 L-Aspartate [cytosol] + 194 ATP [cytosol] + 5 L-Cysteine [cytosol] + 7 L-Glutamine [cytosol] + 13 L-Glutamate [cytosol] + 12 Glycine [cytosol] + 385 GTP [cytosol] + 194 H2O [cytosol] + 3 L-Histidine [cytosol] + 5 L-Isoleucine [cytosol] + 33 L-Leucine [cytosol] + 8 L-Lysine [cytosol] + 2 L-Methionine [cytosol] + 4 L-Phenylalanine [cytosol] + 11 L-Proline [cytosol] + 12 L-Serine [cytosol] + 11 L-Threonine [cytosol] + 5 L-Tryptophan [cytosol] + 4 L-Tyrosine [cytosol] + 13 L-Valine [cytosol] -> ADP [cytosol] + 193 AMP [cytosol] + EpoIm [endoplasmic reticulum] + 385 GDP [cytosol] + 386 H+ [cytosol] + 386 Phosphate [cytosol] + 193 Diphosphate [cytosol]. Epo translation, no gene assigned.
- DsT antigen g [golgi apparatus] + EpoIm [endoplasmic reticulum] + H2O [golgi apparatus] + 0.0357 PA6 [golgi apparatus] + 0.0063 De-Fuc form of PA6 [golgi apparatus] + 0.08925 S3l3fn3m2masn [golgi apparatus] + 0.16575 S3l3fn3rm2masn [golgi apparatus] + 0.01575 S3l3n3m2masn [golgi apparatus] + 0.02925 S3l3n3rm2masn [golgi apparatus] + 0.08925 S3lnl3fn3m2masn [golgi apparatus] + 0.01575 S3lnl3n3m2masn [golgi apparatus] + 0.08415 S4l2n2bdl4fn4m2masn [golgi apparatus] + 0.01485 S4l2n2bdl4n4m2masn [golgi apparatus] + 0.3366 S4l2n2cdl4fn4m2masn [golgi apparatus] + 0.0594 S4l2n2cdl4n4m2masn [golgi apparatus] + 0.11985 S4l3n3l4fn4m2masn [golgi apparatus] + 0.02115 S4l3n3l4n4m2masn [golgi apparatus] + 0.8109 S4l4fn4m2masn [golgi apparatus] + 0.1431 S4l4n4m2masn [golgi apparatus] + 0.0816 S4lnbl4fn4m2masn [golgi apparatus] + 0.0144 S4lnbl4n4m2masn [golgi apparatus] + 0.0816 S4lncl4fn4m2masn [golgi apparatus] + 0.0144 S4lncl4n4m2masn [golgi apparatus] + 0.65535 S4lndl4fn4m2masn [golgi apparatus] + 0.11565 S4lndl4n4m2masn [golgi apparatus] -> Epo [golgi apparatus] + TRNA charged with amino acids for peptide synthesis [cytosol]. Epo processing, no gene assigned.
- 24 L-Alanine [cytosol] + 8 L-Arginine [cytosol] + 19 L-Asparagine [cytosol] + 17 L-Aspartate [cytosol] + 452 ATP [cytosol] + 11 L-Cysteine [cytosol] + 18 L-Glutamine [cytosol] + 20 L-Glutamate [cytosol] + 31 Glycine [cytosol] + 900 GTP [cytosol] + 901 H2O [cytosol] + 10 L-Histidine [cytosol] + 7 L-Isoleucine [cytosol] + 32 L-Leucine [cytosol] + 36 L-Lysine [cytosol] + 5 L-Methionine [cytosol] + 13 L-Phenylalanine [cytosol] + 35 L-Proline [cytosol] + 53 L-Serine [cytosol] + 38 L-Threonine [cytosol] + 9 L-Tryptophan [cytosol] + 22 L-Tyrosine [cytosol] + 43 L-Valine [cytosol] -> ADP [cytosol] + 451 AMP [cytosol] + 900 GDP [cytosol] + 901 H+ [cytosol] + Igg hc [endoplasmic reticulum] + 901 Phosphate [cytosol] + 451 Diphosphate [cytosol]. Igg hc, no gene assigned.
- 2 Igg hc [endoplasmic reticulum] + 2 Igg lc [endoplasmic reticulum] + 2 {[galactosyl-(1,4)-N-Acetyl-glucosaminyl-(1,2)-mannosyl-(1,3)-],[N-acetyl-glucosaminyl-(1,2)-mannosyl-(1,6)-]mannosyl-(1,4)-N-acetyl-glucosaminyl-(1,4)-[fucosyl-(1,6)]-N-acetyl-glucosaminyl}asparagine [golgi apparatus] -> Igg [golgi apparatus]. Igg formation, no gene assigned.
- 15 L-Alanine [cytosol] + 6 L-Arginine [cytosol] + 7 L-Asparagine [cytosol] + 6 L-Aspartate [cytosol] + 214 ATP [cytosol] + 5 L-Cysteine [cytosol] + 12 L-Glutamine [cytosol] + 11 L-Glutamate [cytosol] + 13 Glycine [cytosol] + 424 GTP [cytosol] + 425 H2O [cytosol] + 3 L-Histidine [cytosol] + 7 L-Isoleucine [cytosol] + 13 L-Leucine [cytosol] + 13 L-Lysine [cytosol] + L-Methionine [cytosol] + 7 L-Phenylalanine [cytosol] + 13 L-Proline [cytosol] + 35 L-Serine [cytosol] + 17 L-Threonine [cytosol] + 4 L-Tryptophan [cytosol] + 9 L-Tyrosine [cytosol] + 16 L-Valine [cytosol] -> ADP [cytosol] + 213 AMP [cytosol] + 424 GDP [cytosol] + 425 H+ [cytosol] + Igg lc [endoplasmic reticulum] + 425 Phosphate [cytosol] + 213 Diphosphate [cytosol]. Igg lc, no gene assigned.

Subsystem: PROTEIN PRODUCTION